Pathway: Steroid hormone biosynthesis
Organism: Cavia porcellus (Guinea pig)

Class: Steroid hormone biosynthesis

Member: Cytochrome P450 11B1, mitochondrial, gene CYP11B1, UniProt Q64408, EC 1.14.15.4
  a steroid + 2 reduced [adrenodoxin] + O2 + 2 H(+) => an 11beta-hydroxysteroid + 2 oxidized [adrenodoxin] + H2O [RHEA:15629]
  11-deoxycortisol + 2 reduced [adrenodoxin] + O2 + 2 H(+) => cortisol + 2 oxidized [adrenodoxin] + H2O [RHEA:46100]
  21-hydroxyprogesterone + 2 reduced [adrenodoxin] + O2 + 2 H(+) => corticosterone + 2 oxidized [adrenodoxin] + H2O [RHEA:46104]
  21-hydroxyprogesterone + 2 reduced [adrenodoxin] + O2 + 2 H(+) => 18-hydroxy-11-deoxycorticosterone + 2 oxidized [adrenodoxin] + H2O [RHEA:76151]
  21-hydroxyprogesterone + 2 reduced [adrenodoxin] + O2 + 2 H(+) => 19-hydroxy-11-deoxycorticosterone + 2 oxidized [adrenodoxin] + H2O [RHEA:76155]
  cortisol + 2 reduced [adrenodoxin] + O2 + 2 H(+) => 18-hydroxycortisol + 2 oxidized [adrenodoxin] + H2O [RHEA:76019]
  11-deoxycortisol + 2 reduced [adrenodoxin] + O2 + 2 H(+) => 18-hydroxy-11-deoxycortisol + 2 oxidized [adrenodoxin] + H2O [RHEA:76163]
  androst-4-ene-3,17-dione + 2 reduced [adrenodoxin] + O2 + 2 H(+) => 11beta-hydroxyandrost-4-ene-3,17-dione + 2 oxidized [adrenodoxin] + H2O [RHEA:84071]
  testosterone + 2 reduced [adrenodoxin] + O2 + 2 H(+) => 11beta,17beta-dihydroxyandrost-4-ene-3-one + 2 oxidized [adrenodoxin] + H2O [RHEA:86455]
  Cofactors: heme
  Location: Mitochondrion inner membrane; Peripheral membrane protein
  Evidence for the pathway: by similarity
Member: Steroid 17-alpha-hydroxylase/17,20 lyase, gene CYP17A1, UniProt Q64410, EC 1.14.14.19, 1.14.14.32
  a C21-steroid + reduced [NADPH--hemoprotein reductase] + O2 => a 17alpha-hydroxy-C21-steroid + oxidized [NADPH--hemoprotein reductase] + H2O + H(+) [RHEA:65760]
  progesterone + reduced [NADPH--hemoprotein reductase] + O2 => 17alpha-hydroxyprogesterone + oxidized [NADPH--hemoprotein reductase] + H2O + H(+) [RHEA:46308]
  pregnenolone + reduced [NADPH--hemoprotein reductase] + O2 => 17alpha-hydroxypregnenolone + oxidized [NADPH--hemoprotein reductase] + H2O + H(+) [RHEA:50236]
  17alpha-hydroxyprogesterone + reduced [NADPH--hemoprotein reductase] + O2 => androst-4-ene-3,17-dione + acetate + oxidized [NADPH--hemoprotein reductase] + H2O + 2 H(+) [RHEA:14753]
  17alpha-hydroxyprogesterone + reduced [NADPH--hemoprotein reductase] + O2 => 16alpha,17alpha-dihydroxyprogesterone + oxidized [NADPH--hemoprotein reductase] + H2O + H(+) [RHEA:53216]
  16alpha,17alpha-dihydroxyprogesterone + reduced [NADPH--hemoprotein reductase] + O2 => 6beta,16alpha,17alpha-trihydroxyprogesterone + oxidized [NADPH--hemoprotein reductase] + H2O + H(+) [RHEA:53220]
  17alpha-hydroxypregnenolone + reduced [NADPH--hemoprotein reductase] + O2 => 3beta-hydroxyandrost-5-en-17-one + acetate + oxidized [NADPH--hemoprotein reductase] + H2O + 2 H(+) [RHEA:50244]
  16alpha,17alpha-dihydroxypregnenolone + reduced [NADPH--hemoprotein reductase] + O2 => 3beta,16alpha-dihydroxy-androst-5-en-17-one + acetate + oxidized [NADPH--hemoprotein reductase] + H2O + 2 H(+) [RHEA:53224]
  3beta-hydroxyandrost-5-en-17-one + reduced [NADPH--hemoprotein reductase] + O2 => 3beta,16alpha-dihydroxy-androst-5-en-17-one + oxidized [NADPH--hemoprotein reductase] + H2O + H(+) [RHEA:47220]
  androst-4-ene-3,17-dione + reduced [NADPH--hemoprotein reductase] + O2 => 16alpha-hydroxyandrost-4-ene-3,17-dione + oxidized [NADPH--hemoprotein reductase] + H2O + H(+) [RHEA:53228]
  Cofactors: heme
  Regulation: Regulated predominantly by intracellular cAMP levels. The 17,20-lyase activity is stimulated by cytochrome b5, which acts as an allosteric effector increasing the Vmax of the lyase activity.
  Location: Endoplasmic reticulum membrane. Microsome membrane
  Function: A cytochrome P450 monooxygenase involved in corticoid and androgen biosynthesis. Catalyzes 17-alpha hydroxylation of C21 steroids, which is common for both pathways. A second oxidative step, required only for androgen synthesis, involves an acyl-carbon cleavage. The 17-alpha hydroxy intermediates, as part of adrenal glucocorticoids biosynthesis pathway, are precursors of cortisol. Hydroxylates steroid hormones, pregnenolone and progesterone to form 17-alpha hydroxy metabolites, followed by the cleavage of the C17-C20 bond to form C19 steroids, dehydroepiandrosterone (DHEA) and androstenedione. Has 16-alpha hydroxylase activity. Catalyzes 16-alpha hydroxylation of 17-alpha hydroxy pregnenolone, followed by the cleavage of the C17-C20 bond to form 16-alpha-hydroxy DHEA. Also 16-alpha hydroxylates androgens, relevant for estriol synthesis. Mechanistically, uses molecular oxygen inserting one oxygen atom into a substrate, and reducing the second into a water molecule, with two electrons provided by NADPH via cytochrome P450 reductase (CPR; NADPH-ferrihemoprotein reductase).
  Evidence for the pathway: by similarity
Member: Cytochrome P450 1A1, gene CYP1A1, UniProt Q06367, EC 1.14.14.1, 4.2.1.152
  an alcohol + oxidized [NADPH--hemoprotein reductase] + H2O + H(+) => an organic molecule + reduced [NADPH--hemoprotein reductase] + O2 [RHEA:17149]
  estrone + reduced [NADPH--hemoprotein reductase] + O2 => 2-hydroxyestrone + oxidized [NADPH--hemoprotein reductase] + H2O + H(+) [RHEA:47208]
  estrone + reduced [NADPH--hemoprotein reductase] + O2 => 4-hydroxyestrone + oxidized [NADPH--hemoprotein reductase] + H2O + H(+) [RHEA:47292]
  estrone + reduced [NADPH--hemoprotein reductase] + O2 => 6alpha-hydroxyestrone + oxidized [NADPH--hemoprotein reductase] + H2O + H(+) [RHEA:47308]
  estrone + reduced [NADPH--hemoprotein reductase] + O2 => 15alpha-hydroxyestrone + oxidized [NADPH--hemoprotein reductase] + H2O + H(+) [RHEA:47312]
  estrone + reduced [NADPH--hemoprotein reductase] + O2 => 16alpha-hydroxyestrone + oxidized [NADPH--hemoprotein reductase] + H2O + H(+) [RHEA:47204]
  17beta-estradiol + reduced [NADPH--hemoprotein reductase] + O2 => 2-hydroxy-17beta-estradiol + oxidized [NADPH--hemoprotein reductase] + H2O + H(+) [RHEA:47212]
  17beta-estradiol + reduced [NADPH--hemoprotein reductase] + O2 => 4-hydroxy-17beta-estradiol + oxidized [NADPH--hemoprotein reductase] + H2O + H(+) [RHEA:47280]
  17beta-estradiol + reduced [NADPH--hemoprotein reductase] + O2 => 6alpha-hydroxy-17beta-estradiol + oxidized [NADPH--hemoprotein reductase] + H2O + H(+) [RHEA:47284]
  17beta-estradiol + reduced [NADPH--hemoprotein reductase] + O2 => 7alpha-hydroxy-17beta-estradiol + oxidized [NADPH--hemoprotein reductase] + H2O + H(+) [RHEA:47288]
  17beta-estradiol + reduced [NADPH--hemoprotein reductase] + O2 => 15alpha-hydroxy-17beta-estradiol + oxidized [NADPH--hemoprotein reductase] + H2O + H(+) [RHEA:47276]
  (5Z,8Z,11Z)-eicosatrienoate + reduced [NADPH--hemoprotein reductase] + O2 => 19-hydroxy-(5Z,8Z,11Z)-eicosatrienoate + oxidized [NADPH--hemoprotein reductase] + H2O + H(+) [RHEA:50076]
  (5Z,8Z,11Z,14Z)-eicosatetraenoate + reduced [NADPH--hemoprotein reductase] + O2 => 16-hydroxy-(5Z,8Z,11Z,14Z)-eicosatetraenoate + oxidized [NADPH--hemoprotein reductase] + H2O + H(+) [RHEA:49972]
  (5Z,8Z,11Z,14Z)-eicosatetraenoate + reduced [NADPH--hemoprotein reductase] + O2 => 17-hydroxy-(5Z,8Z,11Z,14Z)-eicosatetraenoate + oxidized [NADPH--hemoprotein reductase] + H2O + H(+) [RHEA:49968]
  (5Z,8Z,11Z,14Z)-eicosatetraenoate + reduced [NADPH--hemoprotein reductase] + O2 => 18-hydroxy-(5Z,8Z,11Z,14Z)-eicosatetraenoate + oxidized [NADPH--hemoprotein reductase] + H2O + H(+) [RHEA:39811]
  (5Z,8Z,11Z,14Z)-eicosatetraenoate + reduced [NADPH--hemoprotein reductase] + O2 => 19-hydroxy-(5Z,8Z,11Z,14Z)-eicosatetraenoate + oxidized [NADPH--hemoprotein reductase] + H2O + H(+) [RHEA:39759]
  (5Z,8Z,11Z,14Z,17Z)-eicosapentaenoate + reduced [NADPH--hemoprotein reductase] + O2 => 19-hydroxy-(5Z,8Z,11Z,14Z,17Z)-eicosapentaenoate + oxidized [NADPH--hemoprotein reductase] + H2O + H(+) [RHEA:39787]
  (5Z,8Z,11Z,14Z)-eicosatetraenoate + reduced [NADPH--hemoprotein reductase] + O2 => (8R,9S)-epoxy-(5Z,11Z,14Z)-eicosatrienoate + oxidized [NADPH--hemoprotein reductase] + H2O + H(+) [RHEA:49884]
  (5Z,8Z,11Z,14Z)-eicosatetraenoate + reduced [NADPH--hemoprotein reductase] + O2 => (11R,12S)-epoxy-(5Z,8Z,14Z)-eicosatrienoate + oxidized [NADPH--hemoprotein reductase] + H2O + H(+) [RHEA:49880]
  (5Z,8Z,11Z,14Z)-eicosatetraenoate + reduced [NADPH--hemoprotein reductase] + O2 => (14S,15R)-epoxy-(5Z,8Z,11Z)-eicosatrienoate + oxidized [NADPH--hemoprotein reductase] + H2O + H(+) [RHEA:49856]
  (5Z,8Z,11Z,14Z)-eicosatetraenoate + reduced [NADPH--hemoprotein reductase] + O2 => (14R,15S)-epoxy-(5Z,8Z,11Z)-eicosatrienoate + oxidized [NADPH--hemoprotein reductase] + H2O + H(+) [RHEA:49860]
  (5Z,8Z,11Z,14Z,17Z)-eicosapentaenoate + reduced [NADPH--hemoprotein reductase] + O2 => (17R,18S)-epoxy-(5Z,8Z,11Z,14Z)-eicosatetraenoate + oxidized [NADPH--hemoprotein reductase] + H2O + H(+) [RHEA:39779]
  (4Z,7Z,10Z,13Z,16Z,19Z)-docosahexaenoate + reduced [NADPH--hemoprotein reductase] + O2 => (19S,20R)-epoxy-(4Z,7Z,10Z,13Z,16Z)-docosapentaenoate + oxidized [NADPH--hemoprotein reductase] + H2O + H(+) [RHEA:52124]
  (4Z,7Z,10Z,13Z,16Z,19Z)-docosahexaenoate + reduced [NADPH--hemoprotein reductase] + O2 => (19R,20S)-epoxy-(4Z,7Z,10Z,13Z,16Z)-docosapentaenoate + oxidized [NADPH--hemoprotein reductase] + H2O + H(+) [RHEA:52120]
  all-trans-retinol + reduced [NADPH--hemoprotein reductase] + O2 => all-trans-retinal + oxidized [NADPH--hemoprotein reductase] + 2 H2O + H(+) [RHEA:42092]
  all-trans-retinal + reduced [NADPH--hemoprotein reductase] + O2 => all-trans-retinoate + oxidized [NADPH--hemoprotein reductase] + H2O + 2 H(+) [RHEA:42088]
  (13S)-hydroperoxy-(9Z,11E)-octadecadienoate => 13-oxo-(9Z,11E)-octadecadienoate + H2O [RHEA:48716]
  (12S)-hydroperoxy-(5Z,8Z,10E,14Z)-eicosatetraenoate => 12-oxo-(5Z,8Z,10E,14Z)-eicosatetraenoate + H2O [RHEA:37947]
  (15S)-hydroperoxy-(5Z,8Z,11Z,13E)-eicosatetraenoate => 15-oxo-(5Z,8Z,11Z,13E)-eicosatetraenoate + H2O [RHEA:48636]
  (5S)-hydroperoxy-(6E,8Z,11Z,14Z)-eicosatetraenoate => 5-oxo-(6E,8Z,11Z,14Z)-eicosatetraenoate + H2O [RHEA:48632]
  Cofactors: heme
  Location: Endoplasmic reticulum membrane; Peripheral membrane protein. Mitochondrion inner membrane; Peripheral membrane protein. Microsome membrane; Peripheral membrane protein. Cytoplasm
  Evidence for the pathway: by similarity
